Fulvestrant
Cyprinus carpio, Comparative Toxicogenomics Database, MeSH D000077267

Interactions in context:
- Fulvestrant inhibits the reaction [bisphenol A results in increased expression of CXCL8 mRNA] (PMID 29261303)
- Fulvestrant inhibits the reaction [bisphenol S results in increased expression of CXCL8 mRNA] (PMID 29261303)
- Fulvestrant inhibits the reaction [bisphenol A results in increased expression of ESR1 mRNA] (PMID 25565130, 29261303)
- Fulvestrant inhibits the reaction [bisphenol S results in increased expression of ESR1 mRNA] (PMID 29261303)
- Fulvestrant inhibits the reaction [bisphenol A results in increased expression of IFNG1 mRNA] (PMID 29261303)
- Fulvestrant inhibits the reaction [bisphenol A results in increased expression of IL10 mRNA] (PMID 29261303)
- Fulvestrant inhibits the reaction [bisphenol S results in increased expression of IL10 mRNA] (PMID 29261303)
- Fulvestrant inhibits the reaction [bisphenol A results in increased expression of IL11 mRNA] (PMID 29261303)
- Fulvestrant inhibits the reaction [bisphenol A results in increased expression of IL1B mRNA] (PMID 25565130, 29261303)
- Fulvestrant inhibits the reaction [bisphenol A results in increased expression of IL1B protein] (PMID 25565130)
- Fulvestrant inhibits the reaction [bisphenol S results in increased expression of IL1B mRNA] (PMID 29261303)
- Fulvestrant inhibits the reaction [bisphenol A results in increased expression of IL6 mRNA] (PMID 29261303)

Effects on cell and tissue processes:
- Fulvestrant inhibits the reaction [bisphenol A results in increased reactive oxygen species biosynthetic process], in Macrophages (PMID 25565130)
